Text mining of the figure suggests these Homo sapiens genes: TLR2, TLR4, MYD88, TLR9, CCL2, TNF, CXCL8, NLRP3, ARG1, CD163

Caption: (A) Surfactant proteins SP-A and SP-D opsonize KP, which facilitates their phagocytosis by AM, leading to ROS generation and NLRP3 inflammasome activation. KP also activates AM via surface TLRs to produce various inflammatory mediators, which results in the recruitment of various immune cells including neutrophils and Myeloid-Derived Suppressor Cells (MDSCs) to the lung alveolar space. (B) KP components, such as outer membrane protein A (OmpA), lipopolysaccharide (LPS), and capsular polysaccharides (CPS), are recognized by TLR2 and TLR4 and activate AM via the MAPK-NF-kβ pathway to secrete pro-inflammatory cytokines/chemokines and ROS. (C) Phagocytosed KP activates the type 6-secretion-system in response to generated ROS, which activates the NLRP3 inflammasome, which cleaves pro-IL-1β and pro-IL-18 into mature IL-1β and IL-18 and mounts an inflammatory response. (D) KP infected AM produces high levels of itaconate and α-ketoglutarate that promote fatty acid oxidation (FAO) and OXPHOS which favors M2 phenotype with upregulated arginase 1 (ARG1), CD206, and CD163. This activation leads to the accumulation of myeloid-derived suppressor cells (MDSCs) and M2-like macrophages in the lung.(627) Figure created with a licensed version of Biorender.com
Paper: The Cell with Many Faces: Lung Macrophage Plasticity and Function in Response to Environmental and Pathogenic Insults. Shubham Dubey, et al. Physiol Rev. 2026 Jul 01;106(3). PMC13134451, F10
Pathway figure: Interaction of AM with Klebsiella pneumoniae (KP):
